Organism: Escherichia coli O157:H7

Member: Protein HemY, gene hemY (Z5316), UniProt P0ACB9
  Location: Cell inner membrane; Multi-pass membrane protein
  Function: Involved in a late step of protoheme IX synthesis.

Sub-pathway: protoheme from protoporphyrin-IX
Step 1 of 1: Ferrochelatase, gene hemH (Z0592), UniProt Q8XD39, EC 4.98.1.1
  heme b + 2 H(+) = protoporphyrin IX + Fe(2+) [RHEA:22584]
  Location: Cytoplasm
  Evidence for the pathway: by sequence model

Pathway: protoheme biosynthesis (porphyrin-containing compound metabolism) in Escherichia coli O157:H7.
